Organism: Caenorhabditis elegans

Ligands in cell-cell communication lists:
- nlg-1 (Neuroligin-1): listed by Armingol 2022; Neuronal communication; membrane-bound; Neuroligin to Neurexin; literature supported

Receptor: nrx-1